MNXR193354: oleoyl-[acyl-carrier-protein] hydrolase

Reaction: a 12-methyltridecanoyl-[acp] + H2O = H(+) + 12-methyltridecanoate + a soluble [acyl-carrier protein]
Mass and charge balanced.
Compounds:
- a 12-methyltridecanoyl-[acp] (MNXM1133788; metacycM:12-methyltridecanoyl-ACPs), C28H51N3O9PS*2, charge -1, SMILES [*]N[C@@H](COP(=O)([O-])OCC(C)(C)[C@@H](O)C(=O)NCCC(=O)NCCSC(=O)CCCCCCCCCCC(C)C)C([*])=O
- H2O (WATER; mnx:WATER), H2O, charge 0, SMILES [H]O[H]
- H(+) (MNXM1; mnx:PROTON), H, charge 1, SMILES [H+]
- 12-methyltridecanoate (MNXM58049; chebi:84193), C14H27O2, charge -1, SMILES CC(C)CCCCCCCCCCC(=O)[O-]
- a soluble [acyl-carrier protein] (MNXM740695; metacycM:ACP), C14H25N3O8PS*2, charge -1, SMILES [*]N[C@@H](COP(=O)([O-])OCC(C)(C)[C@@H](O)C(=O)NCCC(=O)NCCS)C([*])=O
EC numbers: 3.1.2.14 (oleoyl-[acyl-carrier-protein] hydrolase)

The same reaction in each source database:
- MetaCyc RXN-21714: a 12-methyltridecanoyl-[acp] + H2O => 12-methyltridecanoate + a soluble [acyl-carrier protein] + H+
